A human signalling or metabolic network element (an asterisk marks a variant)

[Definition]
EGF -> (ERBB2*+EGFR) -> GRB2 -> SOS -> RAS -> RAF -> MEK -> ERK

[Steps]
1) EGF activates (ERBB2*+EGFR).
2) (ERBB2*+EGFR) activates GRB2.
3) GRB2 activates SOS (SOS1, SOS2).
4) SOS activates RAS (HRAS, KRAS, NRAS).
5) RAS activates RAF (ARAF, BRAF, RAF1).
6) RAF activates MEK (MAP2K1, MAP2K2).
7) MEK activates ERK (MAPK1, MAPK3).

[Variants]
* 2064v3 (ERBB2*)  ERBB2 amplification

[Genes]
* EGF; epidermal growth factor (GeneID 1950)
* ERBB2; erb-b2 receptor tyrosine kinase 2 (GeneID 2064)
* EGFR; epidermal growth factor receptor (GeneID 1956)
* GRB2; growth factor receptor bound protein 2 (GeneID 2885)
* SOS1; SOS Ras/Rac guanine nucleotide exchange factor 1 (GeneID 6654)
* SOS2; SOS Ras/Rho guanine nucleotide exchange factor 2 (GeneID 6655)
* HRAS; HRas proto-oncogene, GTPase (GeneID 3265)
* KRAS; KRAS proto-oncogene, GTPase (GeneID 3845)
* NRAS; NRAS proto-oncogene, GTPase (GeneID 4893)
* ARAF; A-Raf proto-oncogene, serine/threonine kinase (GeneID 369)
* BRAF; B-Raf proto-oncogene, serine/threonine kinase (GeneID 673)
* RAF1; Raf-1 proto-oncogene, serine/threonine kinase (GeneID 5894)
* MAP2K1; mitogen-activated protein kinase kinase 1 (GeneID 5604)
* MAP2K2; mitogen-activated protein kinase kinase 2 (GeneID 5605)
* MAPK1; mitogen-activated protein kinase 1 (GeneID 5594)
* MAPK3; mitogen-activated protein kinase 3 (GeneID 5595)

This network is Amplified ERBB2 to RAS-ERK signaling pathway.
KEGG network element N00252, Homo sapiens
Type: Variant

[Network maps]
* Gastric cancer (nt06261)
* ERK signaling (cancer) (nt06210)

[Pathways]
* Gastric cancer (hsa05226)

[Diseases]
* Gastric cancer (H00018)

[References]
* Ciardiello F and Tortora G. EGFR antagonists in cancer treatment. N Engl J Med 358:1160-74 (2008) doi:10.1056/NEJMra0707704
* Riquelme I et al. Molecular classification of gastric cancer: Towards a pathway-driven targeted therapy. Oncotarget 6:24750-79 (2015) doi:10.18632/oncotarget.4990
* Wadhwa R et al. Gastric cancer-molecular and clinical dimensions. Nat Rev Clin Oncol 10:643-55 (2013) doi:10.1038/nrclinonc.2013.170
* Bertotti A and Sassi F. Molecular Pathways: Sensitivity and Resistance to Anti-EGFR Antibodies. Clin Cancer Res 21:3377-83 (2015) doi:10.1158/1078-0432.CCR-14-0848
